5-phospho-alpha-D-ribose 1-diphosphate biosynthesis in Methylobacterium radiotolerans (strain ATCC 27329 / DSM 1819 / JCM 2831 / NBRC 15690 / NCIMB 10815 / 0-1)

Class: Metabolic intermediate biosynthesis

Sub-pathway: 5-phospho-alpha-D-ribose 1-diphosphate from D-ribose 5-phosphate (route II)
Step 3 of 3: Ribose 1,5-bisphosphate phosphokinase PhnN, gene phnN (Mrad2831_3849), UniProt B1LY53, EC 2.7.4.23
  alpha-D-ribose 1,5-bisphosphate + ATP = 5-phospho-alpha-D-ribose 1-diphosphate + ADP [RHEA:20109]
  Evidence for the pathway: by sequence model
